One subsystem of OptFlux repository model iCM925, a genome-scale metabolic model of an organism that the file does not name: 1 reaction and 3 genes.

1. Glutamine-fructose-6-phosphate transaminase, EC 2.6.1.16
   f6p + gln-L => gam6p + glu-L  (cytoplasm)
   Genes: Cbei_0246 or Cbei_4556 or Cbei_4799

Genes: Cbei_0246, Cbei_4556, Cbei_4799

Subsystem: Amino sugar and nucleotide sugar metabolism /// Alanine, aspartate and glutamate metabolism